Transport, Inner Membrane in Shigella dysenteriae Sd197 (part 1 of 2)
Subsystem of iSDY_1059, a genome-scale metabolic model of Shigella dysenteriae Sd197. It holds 267 reactions and 156 genes.

reaction | equation | compartment | EC | gene rule | PMID
1,2 diacylglycerol transport via flipping (periplasm to cytoplasm, n-C12:0) | 1,2-Diacyl-sn-glycerol (didodecanoyl, n-C12:0) [periplasm] => 1,2-Diacyl-sn-glycerol (didodecanoyl, n-C12:0) [cytosol] | several | - | - | -
1,2 diacylglycerol transport via flipping (periplasm to cytoplasm, n-C14:0) | 1,2-Diacyl-sn-glycerol (ditetradecanoyl, n-C14:0) [periplasm] => 1,2-Diacyl-sn-glycerol (ditetradecanoyl, n-C14:0) [cytosol] | several | - | - | -
1,2 diacylglycerol transport via flipping (periplasm to cytoplasm, n-C14:1) | 1,2-Diacyl-sn-glycerol (ditetradec-7-enoyl, n-C14:1) [periplasm] => 1,2-Diacyl-sn-glycerol (ditetradec-7-enoyl, n-C14:1) [cytosol] | several | - | - | -
1,2 diacylglycerol transport via flipping (periplasm to cytoplasm, n-C16:0) | 1,2-Diacyl-sn-glycerol (dihexadecanoyl, n-C16:0) [periplasm] => 1,2-Diacyl-sn-glycerol (dihexadecanoyl, n-C16:0) [cytosol] | several | - | - | -
1,2 diacylglycerol transport via flipping (periplasm to cytoplasm, n-C16:1) | 1,2-Diacyl-sn-glycerol (dihexadec-9-enoyl, n-C16:1) [periplasm] => 1,2-Diacyl-sn-glycerol (dihexadec-9-enoyl, n-C16:1) [cytosol] | several | - | - | -
1,2 diacylglycerol transport via flipping (periplasm to cytoplasm, n-C18:0) | 1,2-Diacyl-sn-glycerol (dioctadecanoyl, n-C18:0) [periplasm] => 1,2-Diacyl-sn-glycerol (dioctadecanoyl, n-C18:0) [cytosol] | several | - | - | -
1,2 diacylglycerol transport via flipping (periplasm to cytoplasm, n-C18:1) | 1,2-Diacyl-sn-glycerol (dioctadec-11-enoyl, n-C18:1) [periplasm] => 1,2-Diacyl-sn-glycerol (dioctadec-11-enoyl, n-C18:1) [cytosol] | several | - | - | -
(R)-Propane-1,2-diol facilitated transport (periplasm) | (R)-Propane-1,2-diol [periplasm] <=> (R)-Propane-1,2-diol [cytosol] | several | - | - | -
(S)-Propane-1,2-diol facilitated transport (periplasm) | (S)-Propane-1,2-diol [periplasm] <=> (S)-Propane-1,2-diol [cytosol] | several | - | - | -
2,3-diaminopropionate transport in via proton symport | 2,3-diaminopropionate [periplasm] + H+ [periplasm] => 2,3-diaminopropionate [cytosol] + H+ [cytosol] | several | - | - | -
2-Acyl-sn-glycero-3-phosphatidate (n-C12:0) transporter via facilitated diffusion (periplasm) | 2-dodecanoyl-sn-glycerol 3-phosphate [periplasm] => 2-dodecanoyl-sn-glycerol 3-phosphate [cytosol] | several | - | ygeD [SDY_3052] | -
2-Acyl-sn-glycero-3-phosphatidate (n-C14:0) transporter via facilitated diffusion (periplasm) | 2-tetradecanoyl-sn-glycerol 3-phosphate [periplasm] => 2-tetradecanoyl-sn-glycerol 3-phosphate [cytosol] | several | - | ygeD [SDY_3052] | -
2-Acyl-sn-glycero-3-phosphatidate (n-C14:1) transporter via facilitated diffusion (periplasm) | 2-tetradec-7-enoyl-sn-glycerol 3-phosphate [periplasm] => 2-tetradec-7-enoyl-sn-glycerol 3-phosphate [cytosol] | several | - | ygeD [SDY_3052] | -
2-Acyl-sn-glycero-3-phosphatidate (n-C16:0) transporter via facilitated diffusion (periplasm) | 2-hexadecanoyl-sn-glycerol 3-phosphate [periplasm] => 2-hexadecanoyl-sn-glycerol 3-phosphate [cytosol] | several | - | ygeD [SDY_3052] | -
2-Acyl-sn-glycero-3-phosphatidate (n-C16:1) transporter via facilitated diffusion (periplasm) | 2-hexadec-9-enoyl-sn-glycerol 3-phosphate [periplasm] => 2-hexadec-9-enoyl-sn-glycerol 3-phosphate [cytosol] | several | - | ygeD [SDY_3052] | -
2-Acyl-sn-glycero-3-phosphatidate (n-C18:0) transporter via facilitated diffusion (periplasm) | 2-octadecanoyl-sn-glycerol 3-phosphate [periplasm] => 2-octadecanoyl-sn-glycerol 3-phosphate [cytosol] | several | - | ygeD [SDY_3052] | -
2-Acyl-sn-glycero-3-phosphatidate (n-C18:1) transporter via facilitated diffusion (periplasm) | 2-octadec-11-enoyl-sn-glycerol 3-phosphate [periplasm] => 2-octadec-11-enoyl-sn-glycerol 3-phosphate [cytosol] | several | - | ygeD [SDY_3052] | -
2-Acyl-sn-glycero-3-phosphoethanolamine (n-C12:0) transporter via facilitated diffusion (periplasm) | 2-Acyl-sn-glycero-3-phosphoethanolamine (n-C12:0) [periplasm] => 2-Acyl-sn-glycero-3-phosphoethanolamine (n-C12:0) [cytosol] | several | - | ygeD [SDY_3052] | -
2-Acyl-sn-glycero-3-phosphoethanolamine (n-C14:0) transporter via facilitated diffusion (periplasm) | 2-Acyl-sn-glycero-3-phosphoethanolamine (n-C14:0) [periplasm] => 2-Acyl-sn-glycero-3-phosphoethanolamine (n-C14:0) [cytosol] | several | - | ygeD [SDY_3052] | -
2-Acyl-sn-glycero-3-phosphoethanolamine (n-C14:1) transporter via facilitated diffusion (periplasm) | 2-Acyl-sn-glycero-3-phosphoethanolamine (n-C14:1) [periplasm] => 2-Acyl-sn-glycero-3-phosphoethanolamine (n-C14:1) [cytosol] | several | - | ygeD [SDY_3052] | -
2-Acyl-sn-glycero-3-phosphoethanolamine (n-C16:0) transporter via facilitated diffusion (periplasm) | 2-Acyl-sn-glycero-3-phosphoethanolamine (n-C16:0) [periplasm] => 2-Acyl-sn-glycero-3-phosphoethanolamine (n-C16:0) [cytosol] | several | - | ygeD [SDY_3052] | -
2-Acyl-sn-glycero-3-phosphoethanolamine (n-C16:1) transporter via facilitated diffusion (periplasm) | 2-Acyl-sn-glycero-3-phosphoethanolamine (n-C16:1) [periplasm] => 2-Acyl-sn-glycero-3-phosphoethanolamine (n-C16:1) [cytosol] | several | - | ygeD [SDY_3052] | -
2-Acyl-sn-glycero-3-phosphoethanolamine (n-C18:0) transporter via facilitated diffusion (periplasm) | 2-Acyl-sn-glycero-3-phosphoethanolamine (n-C18:0) [periplasm] => 2-Acyl-sn-glycero-3-phosphoethanolamine (n-C18:0) [cytosol] | several | - | ygeD [SDY_3052] | -
2-Acyl-sn-glycero-3-phosphoethanolamine (n-C18:1) transporter via facilitated diffusion (periplasm) | 2-Acyl-sn-glycero-3-phosphoethanolamine (n-C18:1) [periplasm] => 2-Acyl-sn-glycero-3-phosphoethanolamine (n-C18:1) [cytosol] | several | - | ygeD [SDY_3052] | -
2-Acyl-sn-glycero-3-phosphoglycerol (n-C12:0) transporter via facilitated diffusion (periplasm) | 2-Acyl-sn-glycero-3-phosphoglycerol (n-C12:0) [periplasm] => 2-Acyl-sn-glycero-3-phosphoglycerol (n-C12:0) [cytosol] | several | - | ygeD [SDY_3052] | -
2-Acyl-sn-glycero-3-phosphoglycerol (n-C14:0) transporter via facilitated diffusion (periplasm) | 2-Acyl-sn-glycero-3-phosphoglycerol (n-C14:0) [periplasm] => 2-Acyl-sn-glycero-3-phosphoglycerol (n-C14:0) [cytosol] | several | - | ygeD [SDY_3052] | -
2-Acyl-sn-glycero-3-phosphoglycerol (n-C14:1) transporter via facilitated diffusion (periplasm) | 2-Acyl-sn-glycero-3-phosphoglycerol (n-C14:1) [periplasm] => 2-Acyl-sn-glycero-3-phosphoglycerol (n-C14:1) [cytosol] | several | - | ygeD [SDY_3052] | -
2-Acyl-sn-glycero-3-phosphoglycerol (n-C16:0) transporter via facilitated diffusion (periplasm) | 2-Acyl-sn-glycero-3-phosphoglycerol (n-C16:0) [periplasm] => 2-Acyl-sn-glycero-3-phosphoglycerol (n-C16:0) [cytosol] | several | - | ygeD [SDY_3052] | -
2-Acyl-sn-glycero-3-phosphoglycerol (n-C16:1) transporter via facilitated diffusion (periplasm) | 2-Acyl-sn-glycero-3-phosphoglycerol (n-C16:1) [periplasm] => 2-Acyl-sn-glycero-3-phosphoglycerol (n-C16:1) [cytosol] | several | - | ygeD [SDY_3052] | -
2-Acyl-sn-glycero-3-phosphoglycerol (n-C18:0) transporter via facilitated diffusion (periplasm) | 2-Acyl-sn-glycero-3-phosphoglycerol (n-C18:0) [periplasm] => 2-Acyl-sn-glycero-3-phosphoglycerol (n-C18:0) [cytosol] | several | - | ygeD [SDY_3052] | -
2-Acyl-sn-glycero-3-phosphoglycerol (n-C18:1) transporter via facilitated diffusion (periplasm) | 2-Acyl-sn-glycero-3-phosphoglycerol (n-C18:1) [periplasm] => 2-Acyl-sn-glycero-3-phosphoglycerol (n-C18:1) [cytosol] | several | - | ygeD [SDY_3052] | -
5-Methylthio-D-ribose transport via proton symport (periplasm) | 5-Methylthio-D-ribose [cytosol] + H+ [cytosol] => 5-Methylthio-D-ribose [periplasm] + H+ [periplasm] | several | - | - | -
3-hydroxypropionate transport via proton symport (periplasm) | 3-Hydroxypropanoate [cytosol] + H+ [cytosol] => 3-Hydroxypropanoate [periplasm] + H+ [periplasm] | several | - | - | -
Acetaldehyde reversible transport (periplasm) | Acetaldehyde [periplasm] <=> Acetaldehyde [cytosol] | several | - | none (spontaneous) | -
N-Acetyl-D-glucosamine transport via PEP:Pyr PTS  (periplasm) | N-Acetyl-D-glucosamine [periplasm] + Phosphoenolpyruvate [cytosol] => N-Acetyl-D-glucosamine 6-phosphate [cytosol] + Pyruvate [cytosol] | several | - | (crr [SDY_2614] and ptsG [SDY_2049] and ptsH [SDY_2612] and ptsI [SDY_2613]) or (nagE [SDY_0613] and ptsH [SDY_2612] and ptsI [SDY_2613]) | -
Pyruvate reversible transport via proton symport (periplasm) | H+ [periplasm] + Pyruvate [periplasm] <=> H+ [cytosol] + Pyruvate [cytosol] | several | - | - | -
N-acetylmuramate transport via PEP:Pyr PTS (periplasm) | N-Acetylmuramate [periplasm] + Phosphoenolpyruvate [cytosol] => N-acetylmuramate 6-phosphate [cytosol] + Pyruvate [cytosol] | several | - | crr [SDY_2614] and SDY_2625 and ptsH [SDY_2612] and ptsI [SDY_2613] | -
N-acetylneuraminate proton symport (periplasm) | N-Acetylneuraminate [periplasm] + H+ [periplasm] => N-Acetylneuraminate [cytosol] + H+ [cytosol] | several | - | nanT [SDY_3399] | -
O-Acetyl-L-serine export via facilitated transport | O-Acetyl-L-serine [cytosol] => O-Acetyl-L-serine [periplasm] | several | - | eamB or ydeD [SDY_1594] | -
Acetate reversible transport via proton symport (periplasm) | Acetate [periplasm] + H+ [periplasm] <=> Acetate [cytosol] + H+ [cytosol] | several | - | - | -
2-oxoglutarate reversible transport via symport (periplasm) | 2-Oxoglutarate [periplasm] + H+ [periplasm] <=> 2-Oxoglutarate [cytosol] + H+ [cytosol] | several | - | kgtP [SDY_2830] | -
D-alanyl-D-alanine (DalaDala) transport via ABC system (periplasm) | D-Alanyl-D-alanine [periplasm] + ATP [cytosol] + H2O [cytosol] => ADP [cytosol] + D-Alanyl-D-alanine [cytosol] + H+ [cytosol] + Phosphate [cytosol] | several | - | dppA [SDY_4567] and dppB [SDY_4566] and dppC [SDY_4565] and dppD [SDY_4564] and dppF [SDY_4563] | -
Adenine transport via proton symport (reversible) (periplasm) | Adenine [periplasm] + H+ [periplasm] <=> Adenine [cytosol] + H+ [cytosol] | several | - | yicE [SDY_4086] or yieG [SDY_4199] | -
L-alanine transport via ABC system (periplasm) | L-Alanine [periplasm] + ATP [cytosol] + H2O [cytosol] => ADP [cytosol] + L-Alanine [cytosol] + H+ [cytosol] + Phosphate [cytosol] | several | - | livF [SDY_3603] and livG [SDY_3604] and livH [SDY_3606] and livJ [SDY_3611] and livM [SDY_3605] | -
L-alanine transport in via proton symport (periplasm) | L-Alanine [periplasm] + H+ [periplasm] <=> L-Alanine [cytosol] + H+ [cytosol] | several | - | - | -
Adenosine transport in via proton symport (periplasm) | Adenosine [periplasm] + H+ [periplasm] => Adenosine [cytosol] + H+ [cytosol] | several | - | nupG [SDY_3108] or nupC [SDY_2593] | -
L-alanine transport in via proton symport (periplasm) | L-Alanine [periplasm] + H+ [periplasm] => L-Alanine [cytosol] + H+ [cytosol] | several | - | cycA [SDY_4378] | -
L-alanine transport in via sodium symport (periplasm) | L-Alanine [periplasm] + Sodium [periplasm] => L-Alanine [cytosol] + Sodium [cytosol] | several | - | yaaJ [SDY_0007] | -
Adenosylcobalamin transport via ABC system (periplasm) | Adenosylcobalamin [periplasm] + ATP [cytosol] + H2O [cytosol] => Adenosylcobalamin [cytosol] + ADP [cytosol] + H+ [cytosol] + Phosphate [cytosol] | several | - | btuC [SDY_1806] and btuD [SDY_1804] and yadT [SDY_0174] | -
L-asparagine transport via ABC system (periplasm) | L-Asparagine [periplasm] + ATP [cytosol] + H2O [cytosol] => ADP [cytosol] + L-Asparagine [cytosol] + H+ [cytosol] + Phosphate [cytosol] | several | - | - | -
L-asparagine reversible transport via proton symport (periplasm) | L-Asparagine [periplasm] + H+ [periplasm] <=> L-Asparagine [cytosol] + H+ [cytosol] | several | - | ansP [SDY_1952] | -
L-Cysteinylglycine (Cys-Gly) transport via ABC system (periplasm) | ATP [cytosol] + Cys Gly [periplasm] + H2O [cytosol] => ADP [cytosol] + Cys Gly [cytosol] + H+ [cytosol] + Phosphate [cytosol] | several | - | dppA [SDY_4567] and dppB [SDY_4566] and dppC [SDY_4565] and dppD [SDY_4564] and dppF [SDY_4563] | -
Chitobiose transport via PEP:Pyr PTS (periplasm) | N,N'-diacetylchitobiose [periplasm] + Phosphoenolpyruvate [cytosol] => Diacetylchitobiose-6-phosphate [cytosol] + Pyruvate [cytosol] | several | - | ptsI [SDY_2613] | -
Aerobactin transport via ABC system (periplasm) | Aerobactin [periplasm] + ATP [cytosol] + H2O [cytosol] => ADP [cytosol] + Aerobactin [cytosol] + H+ [cytosol] + Phosphate [cytosol] | several | - | fhuB [SDY_0169] and fhuC [SDY_0167] and fhuD [SDY_0168] | -
Citrate transport out via proton antiport (periplasm) | Citrate [cytosol] + H+ [periplasm] => Citrate [periplasm] + H+ [cytosol] | several | - | - | -
Arsenite efflux via ATP hydrolysis (periplasm) | Arsenite [cytosol] + ATP [cytosol] + H2O [cytosol] => ADP [cytosol] + Arsenite [periplasm] + H+ [cytosol] + Phosphate [cytosol] | several | 3.6.3.16 | arsB [SDY_3560] | -
Arbutin transport via PEP:Pyr PTS (periplasm) | Arbutin [periplasm] + Phosphoenolpyruvate [cytosol] => Arbutin 6-phosphate [cytosol] + Pyruvate [cytosol] | several | - | ascB [SDY_2912] and ptsH [SDY_2612] and ptsI [SDY_2613] | -
CO2 transporter via diffusion (periplasm) | CO2 [periplasm] <=> CO2 [cytosol] | several | - | none (spontaneous) | -
L-ascorbate transport via PEP:Pyr PTS (periplasm) | L-Ascorbate [periplasm] + Phosphoenolpyruvate [cytosol] => L-ascorbate-6-phosphate [cytosol] + Pyruvate [cytosol] | several | - | ptsH [SDY_2612] and ptsI [SDY_2613] and ptxA [SDY_4364] and sgaB [SDY_4363] and sgaT [SDY_4362] | -
Coprogen transport via ABC system (periplasm) | ATP [cytosol] + Coprogen [periplasm] + H2O [cytosol] => ADP [cytosol] + Coprogen [cytosol] + H+ [cytosol] + Phosphate [cytosol] | several | - | fhuB [SDY_0169] and fhuC [SDY_0167] and fhuD [SDY_0168] | -
Deoxyadenosine transport in via proton symport (periplasm) | Deoxyadenosine [periplasm] + H+ [periplasm] => Deoxyadenosine [cytosol] + H+ [cytosol] | several | - | nupG [SDY_3108] or nupC [SDY_2593] | -
D-alanine transport in via proton symport (periplasm) | D-Alanine [periplasm] + H+ [periplasm] => D-Alanine [cytosol] + H+ [cytosol] | several | - | cycA [SDY_4378] | -
L-carnitine outward transport (H+ antiport) | L-Carnitine [periplasm] + H+ [periplasm] <=> L-Carnitine [cytosol] + H+ [cytosol] | several | - | proP [SDY_4102] | -
M-diaminopimelic acid ABC transport (periplasm) | Meso-2,6-Diaminoheptanedioate [periplasm] + ATP [cytosol] + H2O [cytosol] => Meso-2,6-Diaminoheptanedioate [cytosol] + ADP [cytosol] + H+ [cytosol] + Phosphate [cytosol] | several | - | - | -
Carnitine/butyrobetaine antiporter (periplasm) | L-Carnitine [periplasm] + Gamma-butyrobetaine [cytosol] => L-Carnitine [cytosol] + Gamma-butyrobetaine [periplasm] | several | - | caiT [SDY_0062] | -
Cronobetaine outward transport (H+ antiport) | Crotonobetaine [periplasm] + H+ [periplasm] <=> Crotonobetaine [cytosol] + H+ [cytosol] | several | - | proP [SDY_4102] | -
Deoxycytidine transport in via proton symport (periplasm) | Deoxycytidine [periplasm] + H+ [periplasm] => Deoxycytidine [cytosol] + H+ [cytosol] | several | - | nupC [SDY_2593] or nupG [SDY_3108] | -
2-dehydro-3-deoxy-D-gluconate transport via proton symport, reversible (periplasm) | 2-Dehydro-3-deoxy-D-gluconate [periplasm] + H+ [periplasm] <=> 2-Dehydro-3-deoxy-D-gluconate [cytosol] + H+ [cytosol] | several | - | kdgT [SDY_3837] | -
Aspartate transport via proton symport (2 H) (periplasm) | L-Aspartate [periplasm] + 2 H+ [periplasm] => L-Aspartate [cytosol] + 2 H+ [cytosol] | several | - | dctA [SDY_4548] | -
L-aspartate transport in via proton symport (periplasm) | L-Aspartate [periplasm] + H+ [periplasm] <=> L-Aspartate [cytosol] + H+ [cytosol] | several | - | - | -
D-cysteine uptake via ABC system (periplasm) | ATP [cytosol] + D-Cysteine [periplasm] + H2O [cytosol] => ADP [cytosol] + D-Cysteine [cytosol] + H+ [cytosol] + Phosphate [cytosol] | several | - | - | -
L-asparate transport via proton symport (3 H) (periplasm) | L-Aspartate [periplasm] + 3 H+ [periplasm] => L-Aspartate [cytosol] + 3 H+ [cytosol] | several | - | dcuA [SDY_4443] or dcuB [SDY_4232] | -
Deoxyguanosine transport in via proton symport (periplasm) | Deoxyguanosine [periplasm] + H+ [periplasm] => Deoxyguanosine [cytosol] + H+ [cytosol] | several | - | nupG [SDY_3108] | -
Dihydroxyacetone transport via facilitated diffusion (periplasm) | Dihydroxyacetone [periplasm] <=> Dihydroxyacetone [cytosol] | several | - | - | -
Cytidine transport in via proton symport (periplasm) | Cytidine [periplasm] + H+ [periplasm] => Cytidine [cytosol] + H+ [cytosol] | several | - | nupC [SDY_2593] or nupG [SDY_3108] | -
D-lactate transport via proton symport (periplasm) | H+ [periplasm] + D-Lactate [periplasm] <=> H+ [cytosol] + D-Lactate [cytosol] | several | - | lldP [SDY_4036] | -
Deoxyinosine transport in via proton symport (periplasm) | Deoxyinosine [periplasm] + H+ [periplasm] => Deoxyinosine [cytosol] + H+ [cytosol] | several | - | nupG [SDY_3108] | -
Dimethyl sulfoxide transport via diffusion (periplasm) | Dimethyl sulfoxide [periplasm] <=> Dimethyl sulfoxide [cytosol] | several | - | none (spontaneous) | -
Beta-alanine transport in via proton symport (periplasm) | Beta-Alanine [periplasm] + H+ [periplasm] => Beta-Alanine [cytosol] + H+ [cytosol] | several | - | cycA [SDY_4378] | -
D-serine transport in via proton symport (periplasm) | H+ [periplasm] + D-Serine [periplasm] => H+ [cytosol] + D-Serine [cytosol] | several | - | cycA [SDY_4378] | -
Ethanolamine transport in via proton symport | Ethanolamine [periplasm] + H+ [periplasm] => Ethanolamine [cytosol] + H+ [cytosol] | several | - | - | -
Deoxyuridine transport in via proton symport (periplasm) | Deoxyuridine [periplasm] + H+ [periplasm] => Deoxyuridine [cytosol] + H+ [cytosol] | several | - | nupG [SDY_3108] or nupC [SDY_2593] | -
Ethanesulfonate transport via ABC system (periplasm) | ATP [cytosol] + Ethanesulfonate [periplasm] + H2O [cytosol] => ADP [cytosol] + Ethanesulfonate [cytosol] + H+ [cytosol] + Phosphate [cytosol] | several | - | ycbO [SDY_2320] and ycbE [SDY_2324] and ycbM [SDY_2323] | -
Ethanol reversible transport via diffusion (periplasm) | Ethanol [periplasm] <=> Ethanol [cytosol] | several | - | none (spontaneous) | -
Fructose-6-phosphate transport via phosphate antiport (periplasm) | D-Fructose 6-phosphate [periplasm] + 2 Phosphate [cytosol] => D-Fructose 6-phosphate [cytosol] + 2 Phosphate [periplasm] | several | - | uhpT [SDY_4147] | -
Biotin transport via proton symport (periplasm) | Biotin [periplasm] + H+ [periplasm] => Biotin [cytosol] + H+ [cytosol] | several | - | - | -
Enterochelin transport (secretion) | Enterochelin [cytosol] + H+ [periplasm] => Enterochelin [periplasm] + H+ [cytosol] | several | - | ybdA [SDY_0522] | -
Butanesulfonate transport via ABC system (periplasm) | ATP [cytosol] + Butanesulfonate [periplasm] + H2O [cytosol] => ADP [cytosol] + Butanesulfonate [cytosol] + H+ [cytosol] + Phosphate [cytosol] | several | - | (ycbO [SDY_2320] and ycbE [SDY_2324] and ycbM [SDY_2323]) or (tauA [SDY_0505] and tauB [SDY_0504] and tauC [SDY_0503]) | -
Formaldehyde transport via diffusion (periplasm) | Formaldehyde [periplasm] <=> Formaldehyde [cytosol] | several | - | none (spontaneous) | -
D-fructose transport via PEP:Pyr PTS (periplasm) | D-Fructose [periplasm] + Phosphoenolpyruvate [cytosol] => D-Fructose 1-phosphate [cytosol] + Pyruvate [cytosol] | several | - | fruA [SDY_2315] and fruB [SDY_2317] and ptsH [SDY_2612] and ptsI [SDY_2613] | -
Fumarate transport via proton symport (2 H) (periplasm) | Fumarate [periplasm] + 2 H+ [periplasm] => Fumarate [cytosol] + 2 H+ [cytosol] | several | - | dctA [SDY_4548] | -
Fumarate transport via proton symport (3 H) (periplasm) | Fumarate [periplasm] + 3 H+ [periplasm] => Fumarate [cytosol] + 3 H+ [cytosol] | several | - | dcuA [SDY_4443] or dcuB [SDY_4232] | -
D-glucarate transport via proton symport, reversible (periplasm) | D-Glucarate [periplasm] + H+ [periplasm] <=> D-Glucarate [cytosol] + H+ [cytosol] | several | - | garP or gudP | -
D-glucuronate transport via proton symport, reversible (periplasm) | D-Glucuronate [periplasm] + H+ [periplasm] <=> D-Glucuronate [cytosol] + H+ [cytosol] | several | - | kdgT [SDY_3837] or exuT [SDY_3278] | -
D-glucose transport via PEP:Pyr PTS (periplasm) | D-Glucose [periplasm] + Phosphoenolpyruvate [cytosol] => D-Glucose 6-phosphate [cytosol] + Pyruvate [cytosol] | several | - | (crr [SDY_2614] and malX [SDY_1842] and ptsH [SDY_2612] and ptsI [SDY_2613]) or (crr [SDY_2614] and ptsG [SDY_2049] and ptsH [SDY_2612] and ptsI [SDY_2613]) | -
D-glucose transport in via proton symport (periplasm) | D-Glucose [periplasm] + H+ [periplasm] => D-Glucose [cytosol] + H+ [cytosol] | several | - | galP [SDY_3129] | -
L-glutamine transport via ABC system (periplasm) | ATP [cytosol] + L-Glutamine [periplasm] + H2O [cytosol] => ADP [cytosol] + L-Glutamine [cytosol] + H+ [cytosol] + Phosphate [cytosol] | several | 3.6.3.21 | glnH [SDY_0785] and glnP [SDY_0786] and glnQ [SDY_0787] | -
Glucose-6-phosphate transport via phosphate antiport (periplasm) | D-Glucose 6-phosphate [periplasm] + 2 Phosphate [cytosol] => D-Glucose 6-phosphate [cytosol] + 2 Phosphate [periplasm] | several | - | uhpT [SDY_4147] | -
Cobinamide transport via ABC system (uptake, periplasm) | ATP [cytosol] + Cobinamide [periplasm] + H2O [cytosol] => ADP [cytosol] + Cobinamide [cytosol] + H+ [cytosol] + Phosphate [cytosol] | several | 3.6.3.33 | btuC [SDY_1806] and btuD [SDY_1804] and yadT [SDY_0174] | -
L-galactonate transport via proton symport (periplasm) | L-Galactonate [periplasm] + H+ [periplasm] => L-Galactonate [cytosol] + H+ [cytosol] | several | - | yjjL | -
Cob(1)alamin transport via ABC system (periplasm) | ATP [cytosol] + Cob(I)alamin [periplasm] + H2O [cytosol] => ADP [cytosol] + Cob(I)alamin [cytosol] + H+ [cytosol] + Phosphate [cytosol] | several | 3.6.3.33 | btuC [SDY_1806] and btuD [SDY_1804] and yadT [SDY_0174] | -
D-galactarte transport via proton symport, reversible (periplasm) | D-Galactarate [periplasm] + H+ [periplasm] <=> D-Galactarate [cytosol] + H+ [cytosol] | several | - | gudP or garP | -
Na+/glutamate symport (periplasm) | L-Glutamate [periplasm] + Sodium [periplasm] => L-Glutamate [cytosol] + Sodium [cytosol] | several | - | gltS [SDY_4085] | -
4-aminobutyrate/glutamate antiport (periplasm) | 4-Aminobutanoate [cytosol] + L-Glutamate [periplasm] <=> 4-Aminobutanoate [periplasm] + L-Glutamate [cytosol] | several | - | xasA [SDY_1614] | -
4-aminobutyrate transport in via proton symport (periplasm) | 4-Aminobutanoate [periplasm] + H+ [periplasm] => 4-Aminobutanoate [cytosol] + H+ [cytosol] | several | - | gabP [SDY_2853] | -
Glyceraldehyde facilitated diffusion (periplasm) | D-Glyceraldehyde [periplasm] <=> D-Glyceraldehyde [cytosol] | several | - | glpF [SDY_3817] | -
D-galacturonate transport via proton symport, reversible (periplasm) | D-Galacturonate [periplasm] + H+ [periplasm] <=> D-Galacturonate [cytosol] + H+ [cytosol] | several | - | exuT [SDY_3278] | -
D-galactose transport in via proton symport (periplasm) | D-Galactose [periplasm] + H+ [periplasm] => D-Galactose [cytosol] + H+ [cytosol] | several | - | galP [SDY_3129] | -
Glycine betaine transport via proton symport (periplasm) | Glycine betaine [periplasm] + H+ [periplasm] => Glycine betaine [cytosol] + H+ [cytosol] | several | - | proP [SDY_4102] | -
D-Glucosamine 6-phosphate transport via phosphate antiport (periplasm) | D-Glucosamine 6-phosphate [periplasm] + 2 Phosphate [cytosol] => D-Glucosamine 6-phosphate [cytosol] + 2 Phosphate [periplasm] | several | - | uhpT [SDY_4147] | -
Glycerol-3-phosphate : phosphate antiporter (periplasm) | Glycerol 3-phosphate [periplasm] + Phosphate [cytosol] => Glycerol 3-phosphate [cytosol] + Phosphate [periplasm] | several | - | glpT [SDY_2435] | -
D-glycerate transport via proton symport, reversible (periplasm) | (R)-Glycerate [periplasm] + H+ [periplasm] <=> (R)-Glycerate [cytosol] + H+ [cytosol] | several | - | gudP or garP | -
Glycolate transport via proton symport, reversible (periplasm) | Glycolate [periplasm] + H+ [periplasm] <=> Glycolate [cytosol] + H+ [cytosol] | several | - | lldP [SDY_4036] | -
Glycerol transport via channel (periplasm) | Glycerol [cytosol] <=> Glycerol [periplasm] | several | - | glpF [SDY_3817] (can also be spontaneous) | -
L-methionine S-oxide transport via ABC system (periplasm) | ATP [cytosol] + H2O [cytosol] + L-Methionine Sulfoxide [periplasm] => ADP [cytosol] + H+ [cytosol] + L-Methionine Sulfoxide [cytosol] + Phosphate [cytosol] | several | - | - | -
Glycine transport in via proton symport (periplasm) | Glycine [periplasm] + H+ [periplasm] => Glycine [cytosol] + H+ [cytosol] | several | - | cycA [SDY_4378] | -
Glycine transport in via proton symport (periplasm) | Glycine [periplasm] + H+ [periplasm] <=> Glycine [cytosol] + H+ [cytosol] | several | - | - | -
Glycine transport in via sodium symport (periplasm) | Glycine [periplasm] + Sodium [periplasm] => Glycine [cytosol] + Sodium [cytosol] | several | - | yaaJ [SDY_0007] | -
D-gluconate transport via proton symport, reversible (periplasm) | D-Gluconate [periplasm] + H+ [periplasm] <=> D-Gluconate [cytosol] + H+ [cytosol] | several | - | gntU [SDY_3587] or gntT [SDY_3661] | -
Indole transport via proton symport, reversible (periplasm) | H+ [periplasm] + Indole [periplasm] <=> H+ [cytosol] + Indole [cytosol] | several | - | mtr [SDY_3340] | -
Guanosine transport in via proton symport (periplasm) | Guanosine [periplasm] + H+ [periplasm] => Guanosine [cytosol] + H+ [cytosol] | several | - | nupG [SDY_3108] | -
Inosine transport in via proton symport (periplasm) | H+ [periplasm] + Inosine [periplasm] => H+ [cytosol] + Inosine [cytosol] | several | - | nupG [SDY_3108] | -
Isethionate transport via ABC system (periplasm) | ATP [cytosol] + H2O [cytosol] + Isethionic acid [periplasm] => ADP [cytosol] + H+ [cytosol] + Isethionic acid [cytosol] + Phosphate [cytosol] | several | - | (tauA [SDY_0505] and tauB [SDY_0504] and tauC [SDY_0503]) or (ycbO [SDY_2320] and ycbE [SDY_2324] and ycbM [SDY_2323]) | -
KDO(2)-lipid IV A transport via ABC system (periplasm) | ATP [cytosol] + H2O [cytosol] + KDO(2)-lipid IV(A) [cytosol] => ADP [cytosol] + H+ [cytosol] + KDO(2)-lipid IV(A) [periplasm] + Phosphate [cytosol] | several | - | msbA [SDY_2344] | -
Guanine transport in via proton symport (periplasm) | Guanine [periplasm] + H+ [periplasm] => Guanine [cytosol] + H+ [cytosol] | several | - | yicE [SDY_4086] | -
Guanine transport via diffusion (periplasm) | Guanine [periplasm] <=> Guanine [cytosol] | several | - | - | -
L-lactate reversible transport via proton symport (periplasm) | H+ [periplasm] + L-Lactate [periplasm] <=> H+ [cytosol] + L-Lactate [cytosol] | several | - | lldP [SDY_4036] | -
H2O transport via diffusion (periplasm) | H2O [periplasm] <=> H2O [cytosol] | several | - | aqpZ [SDY_2388] (can also be spontaneous) | -
H2s transport (periplasm) | Hydrogen sulfide [cytosol] => Hydrogen sulfide [periplasm] | several | - | none (spontaneous) | -
Hydrogen transport diffusion (periplasm) | Hydrogen [periplasm] <=> Hydrogen [cytosol] | several | - | none (spontaneous) | -
L-alanyl-D-glutamate transport in via proton symport (periplasm) | L-alanine-D-glutamate [periplasm] + H+ [periplasm] => L-alanine-D-glutamate [cytosol] + H+ [cytosol] | several | - | ydgR [SDY_1857] or yhiP [SDY_3566] or yjdL [SDY_4467] or dtpD | -
L-alanyl-L-glutamate transport in via proton symport (periplasm) | L-alanine-L-glutamate [periplasm] + H+ [periplasm] => L-alanine-L-glutamate [cytosol] + H+ [cytosol] | several | - | ydgR [SDY_1857] or yhiP [SDY_3566] or yjdL [SDY_4467] or dtpD | -
Lactose transport via proton aniport (periplasm) | H+ [periplasm] + Lactose [cytosol] => H+ [cytosol] + Lactose [periplasm] | several | - | yeiO [SDY_0909] or ydeA [SDY_1599] | -
L-histidine transport via ABC system (periplasm) | ATP [cytosol] + H2O [cytosol] + L-Histidine [periplasm] => ADP [cytosol] + H+ [cytosol] + L-Histidine [cytosol] + Phosphate [cytosol] | several | 3.6.3.21 | hisJ [SDY_2508] and hisM [SDY_2506] and hisP [SDY_2505] and hisQ [SDY_2507] | -
L-histidine reversible transport via proton symport (periplasm) | H+ [periplasm] + L-Histidine [periplasm] <=> H+ [cytosol] + L-Histidine [cytosol] | several | - | aroP [SDY_0142] | -
L-leucine transport via ABC system (periplasm) | ATP [cytosol] + H2O [cytosol] + L-Leucine [periplasm] => ADP [cytosol] + H+ [cytosol] + L-Leucine [cytosol] + Phosphate [cytosol] | several | - | (livF [SDY_3603] and livG [SDY_3604] and livH [SDY_3606] and livJ [SDY_3611] and livM [SDY_3605]) or (livF [SDY_3603] and livG [SDY_3604] and livH [SDY_3606] and livK [SDY_3607] and livM [SDY_3605]) | -
L-leucine reversible transport via proton symport (periplasm) | H+ [periplasm] + L-Leucine [periplasm] <=> H+ [cytosol] + L-Leucine [cytosol] | several | - | brnQ [SDY_0336] | -
L-homoserineserine efflux via proton symport | H+ [periplasm] + L-Homoserine [cytosol] => H+ [cytosol] + L-Homoserine [periplasm] | several | - | rhtA or yigK [SDY_3919] | -
Lipoate transport via proton symport (periplasm) | H+ [periplasm] + Lipoate [periplasm] => H+ [cytosol] + Lipoate [cytosol] | several | - | - | -